# Pis, Phosphatidylinositol synthase (Drosophila melanogaster)

Lipid-related gene in the LIPID MAPS Proteome Database (LMP009100). Gene ID 32506. UniProt Q8SX37, Q8IR29.

Synonyms: anon-WO02059370.38; CG9245; Dmel\CG9245; dpis; dPIS
Map Location: 13E8-13E8
GO function: CDP-diacylglycerol-inositol 3-phosphatidyltransferase activity (IDA)
GO process: phospholipid biosynthetic process (IEA); phototransduction (IMP)
GO component: membrane (IEA)
Domains: CDP-alcohol phosphatidyltransferase